Pathway: acetyl-CoA biosynthesis
Organism: Mycolicibacterium smegmatis (strain ATCC 700084 / mc(2)155) (Mycobacterium smegmatis)

Class: Metabolic intermediate biosynthesis

Sub-pathway: acetyl-CoA from acetate
Step 1 of 2: Acetate kinase, gene ackA (MSMEG_0784), UniProt A0QQK1, EC 2.7.2.1
  acetate + ATP = acetyl phosphate + ADP [RHEA:11352]
  Cofactors: Mg(2+), Mn(2+)
  Location: Cytoplasm
  Function: Catalyzes the formation of acetyl phosphate from acetate and ATP. Can also catalyze the reverse reaction.
  Evidence for the pathway: by sequence model
